endothelin-3
Type: peptide

Targets:
ETB receptor [EDNRB] (agonist, full agonist; pKd 9.8-11.5; human; PMID 7524189, 8460684, 8904635)
ETB receptor [Ednrb] (agonist, full agonist; pKd 9.9-10.6; rat; PMID 8904635, 1850245)